Sec31a: innate immunity interactions
Curated in InnateDB. Organism: Mus musculus.

- Eed physically associates with Sec31a (physical association). coimmunoprecipitation, stem cell, embryo, PMID 24457600